HES1 (hes family bHLH transcription factor 1)
Homo sapiens, OmniPath curated transcription factor targets

Targets, with the resources that list them (18):
- ASCL1 (achaete-scute family bHLH transcription factor 1): CollecTRI, DoRothEA, DoRothEA-A, ExTRI, HTRI, HTRIdb, JASPAR, NTNU.Curated, Pavlidis2021, SIGNOR, TRRUST; PMID 11054669, 11756408, 11940670, 18344989, 19109490, 20506217, 21573214, 22718343 and 3 more
- CD4 (CD4 molecule): CollecTRI, DoRothEA, ExTRI, GEREDB, TRRUST; PMID 11287612, 18287091, 18852286, 9819403
- COL2A1 (collagen type II alpha 1 chain): CollecTRI, DoRothEA, ExTRI, GEREDB, HTRI, HTRIdb; PMID 18759300
- DBF4 (DBF4-CDC7 kinase regulatory subunit): CollecTRI, DoRothEA, ExTRI, JASPAR, TRRUST; PMID 12420215
- E2F1 (E2F transcription factor 1): CollecTRI, DoRothEA, ExTRI, NTNU.Curated, Pavlidis2021, SIGNOR, TFactS, TRRUST; PMID 15467735, 19891787
- FLT3 (fms related receptor tyrosine kinase 3): CollecTRI, Pavlidis2021, SIGNOR; PMID 25234168
- GLI1 (GLI family zinc finger 1): CollecTRI, DoRothEA, HTRI, HTRIdb; PMID 21169257
- HTR1A (5-hydroxytryptamine receptor 1A): CollecTRI, DoRothEA, ExTRI, GEREDB, Pavlidis2021, TRRUST; PMID 18499474, 18639564
- MAP2 (microtubule associated protein 2): CollecTRI, DoRothEA, ExTRI, Pavlidis2021, TRRUST; PMID 16916793, 19880519
- MYOD1 (myogenic differentiation 1): CollecTRI, SIGNOR; PMID 10066785
- NOC3L (NOC3 like DNA replication regulator): CollecTRI, ExTRI, SIGNOR; PMID 23611667
- NR3C1 (nuclear receptor subfamily 3 group C member 1): CollecTRI, SIGNOR; PMID 19129776
- PPARG (peroxisome proliferator activated receptor gamma): CollecTRI, SIGNOR; PMID 14614508
- PTEN (phosphatase and tensin homolog): CollecTRI, DoRothEA, ExTRI, Pavlidis2021, TRRUST; PMID 18414037, 23564767, 25344626
- PTGDS (prostaglandin D2 synthase): CollecTRI, DoRothEA, DoRothEA-A, ExTRI, HTRI, HTRIdb, SIGNOR, TRRUST; PMID 12488457, 15743775
- RBPJL (recombination signal binding protein for immunoglobulin kappa J region like): KEGG
- RCAN1 (regulator of calcineurin 1): CollecTRI, SIGNOR; PMID 15866158
- SLC12A9 (solute carrier family 12 member 9): KEGG
